Relations of Homo sapiens SLC22A20P in Comparative Toxicogenomics Database, through Pathway Commons

SLC22A20P is affected by N(alpha)-methyl-L-tryptophan [PMID 31054353]; all-trans-retinoic acid [PMID 33167477]; aristolochic acid A [PMID 33212167]; benzo[a]pyrene [PMID 27901495]; enniatin [PMID 36016515]; methylisothiazolinone [PMID 31629900]; sodium arsenite [PMID 34032870]; valproic acid [PMID 29154799].